a cis,cis-delta7,19-3-hydroxyC38:2-[acp] (cpd28430) in ModelSEED biochemistry

formula C52H96N3O10PR2S, charge 0; SMILES *[NH2+][C@@H](COP(=O)([O-])OCC(C)(C)[C@@H](O)C(=O)NCCC(=O)NCCSC(=O)C[C@H](O)CCC/C=C\CCCCCCCCCC/C=C\CCCCCCCCCCCCCCCCCC)C(*)=O

Synonyms: cis-cis-D7-19-3-hydroxyC38-2-ACPs

MetaCyc cis-cis-D7-19-3-hydroxyC38-2-ACPs

Formed in:
- NADPH + H+ + a cis,cis-delta7,19-3-oxo-C38:2-[acp] <=> NADP + a cis,cis-delta7,19-3-hydroxyC38:2-[acp] (rxn26601, EC 1.1.1.100)
Consumed in:
- a cis,cis-delta7,19-3-hydroxyC38:2-[acp] <=> H2O + a trans-delta2-cis-cis-delta7-19-C38:3-[acp] (rxn26620)